MNXR170831: D-apiose isomerase

Reaction: aldehydo-D-apiose = apulose
Mass and charge balanced.
Compounds:
- aldehydo-D-apiose (MNXM734756; chebi:16689), C5H10O5, charge 0, SMILES O=C[C@H](O)C(O)(CO)CO
- apulose (MNXM746406; chebi:141348), C5H10O5, charge 0, SMILES O=C(CO)C(O)(CO)CO
EC numbers: 5.3.1.36 (D-apiose isomerase)

The same reaction in each source database:
- KEGG R12665 (D-apiose isomerase): D-Apiose <=> Apulose
- MetaCyc RXN-20929: aldehydo-D-apiose => apulose
- Rhea 56996: aldehydo-D-apiose = apulose
